Curated chemical-gene interactions, Comparative Toxicogenomics Database
Organism: organism not stated

The compound results in decreased activity of protein:
- DBH (PMID 18329701)

Compound: nepicastat (MeSH C109487)
